Text mining of the figure suggests these Homo sapiens genes: TLR4, NLRP3, MT-CO2, IL1B

Caption: TLR4-mediated priming of macrophages by LPS induces pro-IL-1β production via activation of NF-κB. Subsequent purinergic P2X7 receptor engagement by ATP initiates the process of caspase-1 activation through inflammasome initiation, which converts pro-IL-1β to IL-1β, but a parallel pathway in macrophages exists to initiate the resolution of inflammation. TLR4-mediated priming also activates cPLA2 and induces COX2 production via NF-κB; this results in the release of arachidonic acid and conversion to 15-HETE, which becomes esterified into phospholipids. Subsequent purinergic P2X7 receptor engagement activates cPLA2 and 5-LOX in Ca2+-dependent processes, leading to the release of 15-HETE from membrane phospholipids and conversion of the 15-HETE to lipoxin. The first step in this process is enhanced by aspirin which causes complete eicosanoid class switching from pro-inflammatory prostaglandins to anti-inflammatory lipoxins.
Paper: Eicosanoid Storm in Infection and Inflammation. Edward A. Dennis, et al. Nat Rev Immunol. ;15(8):511-523. PMC4606863, F3
Pathway figure: Eicosanoid Storm in Infection and Inflammation
